Organism: Homo sapiens

Receptors in cell-cell communication lists:
1. PLSCR4 (Phospholipid scramblase 4): listed by CellTalkDB, Cellinker (via LIANA), EMBRACE (via LIANA), LIANA consensus, LRdb, NicheNet v2, OmniPath ligrecextra, Ramilowski 2015, iTALK; literature supported; PMID 16189514, 16713569
2. AQP1 (Aquaporin-1): listed by CellTalkDB, EMBRACE (via LIANA), LIANA consensus, LRdb, NicheNet v2, OmniPath ligrecextra, Ramilowski 2015, iTALK; literature supported; PMID 16189514, 16713569
3. CATSPER1 (Cation channel sperm-associated protein 1): listed by Baccin 2019 (via LIANA), Cellinker (via LIANA), EMBRACE (via LIANA), LRdb, NicheNet v2, OmniPath ligrecextra, Ramilowski 2015, iTALK; literature supported; PMID 16189514, 16713569
4. LINGO1 (Leucine-rich repeat and immunoglobulin-like domain-containing nogo receptor-interacting protein 1): listed by Baccin 2019 (via LIANA), Cellinker (via LIANA), EMBRACE (via LIANA), LRdb, NicheNet v2, OmniPath ligrecextra, Ramilowski 2015, iTALK; literature supported; PMID 16189514, 16713569

Ligand: EFEMP2
Protein name: EGF-containing fibulin-like extracellular matrix protein 2